alpha-nicotyrine
Homo sapiens, Comparative Toxicogenomics Database, MeSH C008615

Effects on cell and tissue processes:
- alpha-nicotyrine inhibits the reaction [4-(N-methyl-N-nitrosamino)-1-(3-pyridyl)-1-butanone results in increased cellular response to DNA damage stimulus], in Liver, Cell Line (PMID 25075717)
